Published model iSS724: Tyrosine metabolism
Organism: an organism that the file does not name
1 reaction.
The model file names no subsystems; reactions are grouped by the subsystem or pathway that their identifiers have in BiGG, VMH, KEGG or MetaCyc, so a group may be only a fragment of its pathway.

1. Dopachrome tautomerase, EC 5.3.3.12
   L-Dopachrome -> DHICA  (cytoplasm)